Regulated entity: CSF2RA
Type: protein
Organism: Homo sapiens
Identifier: P15509
Protein name: Granulocyte-macrophage colony-stimulating factor receptor subunit alpha

Curated causal relations that act on it:
- CSF1 (Macrophage colony-stimulating factor 1) up-regulates CSF2RA by binding.
  Evidence (PMID 10572088; Homo sapiens): Granulocyte-macrophage colony-stimulating factor (gm-csf) is an important hematopoietic cytokine that exerts its effects by interaction with the gm-csf receptor (gmr) on the surface of responsive cells. The gm-csf receptor consists of two subunits: gmralpha, which binds gm-csf with low affinity, and gmrbeta, which lacks intrinsic ligand-binding capability but complexes with gmralpha to form a high-affinity receptor (gmralpha/beta).
- CSF2 (Granulocyte-macrophage colony-stimulating factor) up-regulates CSF2RA by binding.
  Evidence (PMID 9187659; Homo sapiens): We have determined the nmr structure of a ligand-binding domain of the granulocyte colony-stimulating factor (g-csf) receptor comparisons between the spectra of the 15n-labelled domain with and without g-csf indicate that the major ligand-recognition site is on the fg loop just upstream of the wsxws sequence.
  Evidence (PMID 10572088; Homo sapiens): We have determined the nmr structure of a ligand-binding domain of the granulocyte colony-stimulating factor (g-csf) receptor comparisons between the spectra of the 15n-labelled domain with and without g-csf indicate that the major ligand-recognition site is on the fg loop just upstream of the wsxws sequence.
- CSF2 (Granulocyte-macrophage colony-stimulating factor) up-regulates the activity of CSF2RA by binding.
  Evidence (PMID 18551128; Homo sapiens, macrophage): The GM-CSF receptor (CSF2R) is a heterodimer composed of a specific ligand-binding subunit (CSF2Ralpha) and a common signal-transduction subunit (CSF2Rbeta)
- CSF3 (Granulocyte colony-stimulating factor) up-regulates CSF2RA by binding.
  Evidence (PMID 10572088; Homo sapiens): Granulocyte-macrophage colony-stimulating factor (gm-csf) is an important hematopoietic cytokine that exerts its effects by interaction with the gm-csf receptor (gmr) on the surface of responsive cells. The gm-csf receptor consists of two subunits: gmralpha, which binds gm-csf with low affinity, and gmrbeta, which lacks intrinsic ligand-binding capability but complexes with gmralpha to form a high-affinity receptor (gmralpha/beta).
- JAK2 (Tyrosine-protein kinase JAK2) up-regulates the activity of CSF2RA by phosphorylation.
  Evidence (PMID 8977526; Homo sapiens, macrophage): JAK2 is a primary kinase regulating all the known activities of GM-CSF. JAK2 mediates GM-CSF induced c-fos activation through receptor phosphorylation and Shc/PTP 1D activation.